Ralgds (MGI:MGI:107485)
Organism: Mus musculus
Type: Gene Ontology causal activity model

Annotated activities:
- Ralgds has protein binding; input Rras2 [PMID 11788587]